Organism: Homo sapiens
Source: OmniPath curated transcription factor targets

Targets, with the resources that list them (1):
- CDKN1A (cyclin dependent kinase inhibitor 1A): CollecTRI, TRRUST; PMID 17996705

Transcription factor: TAF5 (TATA-box binding protein associated factor 5)
